AAR2 (Homo sapiens): relations recorded in Comparative Toxicogenomics Database

AAR2 is affected by (-)-epigallocatechin 3-gallate [PMID 22079256]; 2,2',4,4'-Tetrabromodiphenyl ether [PMID 31675489]; 2,4,6-tribromophenol [PMID 31675489]; 2,4-dibromophenyl 2,4,6-tribromophenyl ether [PMID 31675489]; 4,4'-sulfonyldiphenol [PMID 34186270]; Arsenic [PMID 21291286]; all-trans-retinoic acid [PMID 33167477]; aristolochic acid A [PMID 33212167]; benzene [PMID 19162166]; benzo[a]pyrene [PMID 20106945, 21632981, 27901495]; bisphenol A [PMID 31601247, 34186270]; cobalt dichloride [PMID 19320972]; decabromodiphenyl ether [PMID 31675489]; doxorubicin [PMID 29803840]; fulvestrant [PMID 31601247]; ivermectin [PMID 32959892]; leflunomide [PMID 28988120]; potassium chromate [PMID 22079256].